Roxithromycin Action Pathway
Source: PathBank, through Pathway Commons. Organism: Homo sapiens.
Pathway Commons derived these pairs by rule from the database's reactions. Any PMIDs belong to those reactions, and may not test the pair.

Network:
ATP is used to produce adenosine 5'-monophosphate, diphosphate(4-).

Genes (0): 
Small molecules (3): ATP; adenosine 5'-monophosphate; diphosphate(4-)